L-isoleucine biosynthesis in Escherichia coli (strain SMS-3-5 / SECEC)

Class: Amino-acid biosynthesis

Sub-pathway: L-isoleucine from 2-oxobutanoate
Step 2 of 4: Ketol-acid reductoisomerase (NADP(+)), gene ilvC (EcSMS35_4140), UniProt B1LLU9, EC 1.1.1.86
  (2R)-2,3-dihydroxy-3-methylbutanoate + NADP(+) = (2S)-2-acetolactate + NADPH + H(+) [RHEA:22068]
  (2R,3R)-2,3-dihydroxy-3-methylpentanoate + NADP(+) = (S)-2-ethyl-2-hydroxy-3-oxobutanoate + NADPH + H(+) [RHEA:13493]
  Cofactors: Mg(2+)
  Function: Involved in the biosynthesis of branched-chain amino acids (BCAA). Catalyzes an alkyl-migration followed by a ketol-acid reduction of (S)-2-acetolactate (S2AL) to yield (R)-2,3-dihydroxy-isovalerate. In the isomerase reaction, S2AL is rearranged via a Mg-dependent methyl migration to produce 3-hydroxy-3-methyl-2-ketobutyrate (HMKB). In the reductase reaction, this 2-ketoacid undergoes a metal-dependent reduction by NADPH to yield (R)-2,3-dihydroxy-isovalerate.
  Evidence for the pathway: by sequence model
Step 3 of 4: Dihydroxy-acid dehydratase, gene ilvD (EcSMS35_4137), UniProt B1LLU6, EC 4.2.1.9
  (2R)-2,3-dihydroxy-3-methylbutanoate => 3-methyl-2-oxobutanoate + H2O [RHEA:24809]
  (2R,3R)-2,3-dihydroxy-3-methylpentanoate => (S)-3-methyl-2-oxopentanoate + H2O [RHEA:27694]
  Cofactors: [2Fe-2S] cluster, Mg(2+)
  Function: Functions in the biosynthesis of branched-chain amino acids. Catalyzes the dehydration of (2R,3R)-2,3-dihydroxy-3-methylpentanoate (2,3-dihydroxy-3-methylvalerate) into 2-oxo-3-methylpentanoate (2-oxo-3-methylvalerate) and of (2R)-2,3-dihydroxy-3-methylbutanoate (2,3-dihydroxyisovalerate) into 2-oxo-3-methylbutanoate (2-oxoisovalerate), the penultimate precursor to L-isoleucine and L-valine, respectively.
  Evidence for the pathway: by sequence model
